Relations of Homo sapiens RBM7 in Comparative Toxicogenomics Database, through Pathway Commons
Pathway Commons computed the links between genes from records about chemicals. Many just mean that two genes share a chemical or a treatment in the cited papers.

RBM7 is affected by 17beta-estradiol [PMID 19167446]; 3',5'-cyclic UMP; CGP 52608 [PMID 28238834]; Delta(9)-tetrahydrocannabinol [PMID 32103029]; FR900359 [PMID 37730182]; N(alpha)-methyl-L-tryptophan [PMID 31054353]; aflatoxin B1 [PMID 27153756]; all-trans-retinoic acid [PMID 33167477]; benzo[a]pyrene diol epoxide I [PMID 19150397]; caffeine [PMID 35688186]; cisplatin [PMID 27392435]; copper(II) sulfate [PMID 19549813]; coumarin [PMID 35688186]; cyclosporin A [PMID 25562108, 27989131]; dicrotophos [PMID 28302478]; diethylstilbestrol [PMID 36621641]; doxorubicin [PMID 29803840]; formaldehyde [PMID 23649840]; hydrogen peroxide [PMID 20044591]; paracetamol [PMID 21420995]; phenobarbital [PMID 19159669]; ribonucleotide; temozolomide [PMID 31758290]; trichostatin A [PMID 28542535]; valproic acid [PMID 23179753, 25979313, 27188386, 29154799].
RBM7 is in a complex with RORA.